arginomycin biosynthesis

Organisms with evidence: Streptomyces griseochromogenes, Streptomyces arginensis
Source: MetaCyc
The source copy stores no step order; order and directions below are inferred from shared metabolites.

Identifier: PWY-7569
Pathway class: Antibiotic Biosynthesis
Expected taxonomic range: Bacteria

Reactions in order:
1. CMP + H2O => cytosine + D-ribofuranose 5-phosphate (EC 3.2.2.10; RXN-14065)
   enzyme: cytidine 5'-phosphate hydrolase [Streptomyces griseochromogenes], encoded by blsM (Q841K1)
   enzyme: cytidine 5'-phosphate hydrolase [Streptomyces arginensis], encoded by argD (M1T9M9)
2. UDP-α-D-glucuronate + cytosine => cytosyl-β-D-glucuronate + UDP + H+ (EC 2.4.1.-; RXN-15927)
   enzyme: cytosylglucuronic acid synthase [Streptomyces arginensis], encoded by argE (M1SU70)
   enzyme: cytosyl-glucuronate synthase [Streptomyces griseochromogenes], encoded by blsD (Q841L0); activated by Mg2+, Ca2+; inhibited by UDP
3. cytosyl-β-D-glucuronate + an oxidized unknown electron carrier => cytosyl-4'-dehydro-β-D-glucuronate + a reduced unknown electron carrier (EC 1.1.-.-; RXN-15928)
   enzyme: cytosyl-β-D-glucuronate 4-oxidoreductase [Streptomyces griseochromogenes], encoded by blsS (Q841L8)
4. cytosyl-4'-dehydro-β-D-glucuronate + an aminated amino group donor => cytosyl-4'-amino-β-D-glucuronate + a deaminated amino group donor (EC 2.6.1.-; RXN-15929)
   enzyme: cytosyl-4'-dehydro-β-D-glucuronate transaminase [Streptomyces arginensis], encoded by argH (M1T1K2)
   enzyme: cytosyl-4'-dehydro-β-D-glucuronate transaminase [Streptomyces griseochromogenes], encoded by blsH (Q841K6)
5. cytosyl-4'-amino-β-D-glucuronate => cytosinine (RXN-15930)
   enzyme: cytosinine synthase [Streptomyces griseochromogenes], encoded by blsE (Q841K9)
   enzyme: cytosinine synthase [Streptomyces arginensis], encoded by argF (M1SMM3)
6. 3-methylarginine + cytosinine + ATP => demethylarginomycin + ADP + phosphate + H+ (EC 6.3.2.-; RXN-15931)
   enzyme: 3-methylarginine--cytosinine ligase [Streptomyces arginensis], encoded by argJ (M1SU74)
7. S-adenosyl-L-methionine + L-leucyl-demethylarginomycin => L-leucyl-arginomycin + S-adenosyl-L-homocysteine + H+ (EC 2.1.1.-; RXN-15933)
   enzyme: L-leucyl-demethylarginomycin methyltransferase [Streptomyces arginensis], encoded by argL (M1RY63)
   follows step 9
8. L-leucyl-arginomycin + H2O => L-leucine + arginomycin (EC 3.4.13.-; RXN-15932)
   no enzyme is linked to this step in the database
9. demethylarginomycin + L-leucine + ATP => L-leucyl-demethylarginomycin + ADP + phosphate + H+ (EC 6.3.2.-; RXN-15934)
   enzyme: demethylarginomycin--L-leucine ligase [Streptomyces arginensis], encoded by argK (M1SMM6)
   follows step 6

Genes (12): blsM, argD, argE, blsD, blsS, argH, blsH, blsE, argF, argJ, argL, argK
